Pathway figure: Evidence-based pathogenesis and treatment of ulcerative colitis: A causal role for colonic epithelial hydrogen peroxide
Paper: Evidence-based pathogenesis and treatment of ulcerative colitis: A causal role for colonic epithelial hydrogen peroxide. Jay Pravda. World J Gastroenterol. 2022 Aug 21;28(31):4263-4298. PMC9453768, F4

Caption: Normal vs low-fiber colonocyte bioenergetics. A: The normal vectorial bioenergetic flux beginning with soluble dietary fiber that is converted to short-chain fatty acids (i.e., butyrate) by bacteria in the colonic lumen. Butyrate is rapidly absorbed by colonic epithelial cells (colonocytes). Once inside the colonocyte, butyrate undergoes mitochondrial beta-oxidation to generate acetyl-coenzyme A (CoA), which is processed by the Krebs cycle that produces NADH and FADH2. The high-energy electrons present in NADH and FADH2 are used to drive oxidative phosphorylation (Oxphos) resulting in the biosynthesis of ATP, which fuels most of the cell’s energy needs; B: Low fiber intake decreases available butyrate needed for acetyl-CoA production. Under these energy-restricted conditions, glutamate is diverted into the Krebs cycle and away from the synthesis of glutathione (GSH). Diversion of glutamate into the Krebs cycle is called anapleurotic metabolism (red curved arrow) and is needed to replenish depleted Krebs cycle intermediary metabolites that would otherwise be supplied by dietary soluble fiber, which can no longer perform this role due to a low fiber diet. Since glutamate is needed for the synthesis of GSH, the sequestration of glutamate as a replacement energy source restricts the amount of glutathione the cell is able to synthesize. GSH is the principal reducing equivalent required to neutralize cellular hydrogen peroxide (H2O2). Insufficient glutathione will cause cellular H2O2 to increase, which upon extracellular diffusion may initiate neutrophil chemotaxis into the colonic epithelium and de novo ulcerative colitis or disease relapse. Interruption of colonocyte bioenergetic flux anywhere along the pathway from the microbiome to acetyl CoA will increase colonocyte anapleurotic metabolism and cellular H2O2, which can lead to ulcerative colitis. H2O2: Hydrogen peroxide; CoA: Coenzyme A.
